Organism: Mus musculus
Source: PhosphoSitePlus kinase-substrate dataset
Notation: residue and position, then seven residues on each side, with modifiable residues in lower case

Substrates (2):
- Snca (synuclein, alpha): S129 SEAyEMPsEEGYQDY in Synuclein (in vitro); S129 SEAyEMPsEEGYQDY in Synuclein (in vitro, human kinase)
- Nefl (neurofilament, light polypeptide): S473 EAKDEPPsEGEAEEE (in vitro, human kinase)

Kinase: Plk3 (polo like kinase 3)
